Organism: Homo sapiens

Regulation collected from pathway and interaction resources:
- CAMK2D (Calcium/calmodulin-dependent protein kinase type II subunit delta) inhibits [this gene product] [HPRD, PhosphoSite, SIGNOR, iPTMnet, phosphoELM; PMID 17023142]
- GSK3A (Glycogen synthase kinase-3 alpha) inhibits [this gene product] [PhosphoSite, SIGNOR, iPTMnet; PMID 17023142]
- Signalling regulators without a cited paper, each acts on [this gene product]: IKBKE [PhosphoPoint]
- FOXP3 (Forkhead box protein P3) regulates transcription of [this gene product] [HTRIdb; PMID 20554955]
- Binding partners, no direction known: DOCK1 [Adhesome, DOMINO; PMID 19118547]; PPP6C [HINT, IntAct; PMID 18186651, 21187329, 24255178, 28330616, 33961781, 35271311]; PPP6R1 [HINT, IntAct, SPIKE; PMID 18186651, 24255178, 35271311]; PPP6R2 [HINT, IntAct, SPIKE; PMID 18186651, 24255178, 33961781, 35271311]; PPP6R3 [HINT, IntAct, SPIKE; PMID 18186651, 24255178, 35271311]

Intercellular roles and location: intracellular, intracellular intercellular related

Target: ANKRD28
Identifier: O15084
Protein name: Serine/threonine-protein phosphatase 6 regulatory ankyrin repeat subunit A